Curated chemical-gene interactions, Comparative Toxicogenomics Database
Organism: Mus musculus

The compound affects the expression of mRNA:
- Gpx1, Sod1, Sod2 (PMID 29030019)

The compound results in increased expression of protein:
- Sod1 (PMID 29030019)

Interactions in context:
- the compound results in increased expression of and results in increased activity of CAT protein (PMID 29030019)
- the compound results in decreased expression of and results in decreased activity of GPX1 protein (PMID 29030019)
- the compound results in increased expression of and results in decreased activity of SOD2 protein (PMID 29030019)

Effects on cell and tissue processes:
- the compound results in increased cell death, in Cerebrum, Neurons (PMID 29030019)
- the compound results in increased reactive oxygen species biosynthetic process, in Cerebrum, Neurons (PMID 29030019)
- the compound results in increased superoxide dismutase activity, in Cerebral Cortex (PMID 29030019)
- the compound results in increased superoxide dismutase activity, in Hippocampus (PMID 29030019)

Compound: methylmercury glutathione (MeSH C030588)
